# NOS3-CAV1-NOSTRIN complex

Organism: Homo sapiens
Source: CORUM
Cell line: whole blood and lymph
Purification: coimmunoprecipitation; confocal microscopy
Reference: PMID 16807357

Translocation of endothelial nitric-oxide synthase involves a ternary complex with caveolin-1 and NOSTRIN.

Subunits (3):
- NOS3 (nitric oxide synthase 3): Nitric oxide synthase 3
- CAV1 (caveolin 1): Caveolin-1
- NOSTRIN (nitric oxide synthase trafficking): Nostrin

Functions: plasma membrane; protein targeting; intracellular protein transport; protein transport
